Participants:
- 2 x (3R)-hydroxydecanoyl-[ACP]: GENERIC:9638; reactive part O-(S-3R-hydroxydecanoylpantetheine-4'-phosphoryl)-L-serine residue (CHEBI:78466)
- H2O [water]: CHEBI:15377; formula H2O, charge 0; SMILES O
- (3R)-3-[(3R)-3-hydroxydecanoyloxy]decanoate [(R,R)-3-(3-hydroxydecanoyloxy)decanoate]: CHEBI:139104; formula C20H37O5, charge -1; SMILES CCCCCCC[C@@H](O)CC(=O)O[C@H](CCCCCCC)CC(=O)[O-]
- H(+) [hydron]: CHEBI:15378; formula H, charge 1; SMILES [H+]
- 2 x holo-[ACP]: GENERIC:9685; reactive part O-(pantetheine-4'-phosphoryl)-L-serine residue (CHEBI:64479)
Reaction SMILES (left to right): *N[C@@H](COP(=O)([O-])OCC(C)(C)[C@@H](O)C(=O)NCCC(=O)NCCSC(=O)C[C@H](O)CCCCCCC)C(*)=O.*N[C@@H](COP(=O)([O-])OCC(C)(C)[C@@H](O)C(=O)NCCC(=O)NCCSC(=O)C[C@H](O)CCCCCCC)C(*)=O.[H]O[H]>>CCCCCCC[C@@H](O)CC(=O)O[C@H](CCCCCCC)CC(=O)[O-].*N[C@@H](COP(=O)([O-])OCC(C)(C)[C@@H](O)C(=O)NCCC(=O)NCCS)C(*)=O.*N[C@@H](COP(=O)([O-])OCC(C)(C)[C@@H](O)C(=O)NCCC(=O)NCCS)C(*)=O.[H+]
Status: approved, chemically balanced.

Enzymes curated in Swiss-Prot (1 proteins, 1 organisms):
- Pseudomonas aeruginosa (strain ATCC 15692 / DSM 22644 / CIP 104116 / JCM 14847 / LMG 12228 / 1C / PRS 101 / PAO1): rhlA, 3-(3-hydroxydecanoyloxy)decanoate synthase (Q51559; experimental; PMID:18326581)

Literature: PMID:18326581, PMID:23699259

These participants make up RHEA:55592: 2 (3R)-hydroxydecanoyl-[ACP] + H2O = (3R)-3-[(3R)-3-hydroxydecanoyloxy]decanoate + 2 holo-[ACP] + H(+)
